MNXR181577: alcohol dehydrogenase [NAD(P)+]

Reaction: NADH + H(+) + Palustradienal = levopimaradienol + NAD(+)
Mass and charge balanced.
Compounds:
- NADH (MNXM10; chebi:57945), C21H27N7O14P2, charge -2, SMILES NC(=O)C1=CN([C@@H]2O[C@H](COP(=O)([O-])OP(=O)([O-])OC[C@H]3O[C@@H](N4C=NC5=C4N=CN=C5N)[C@H](O)[C@@H]3O)[C@@H](O)[C@H]2O)C=CC1
- H(+) (MNXM1; mnx:PROTON), H, charge 1, SMILES [H+]
- Palustradienal (MNXM7620; chebi:81595), C20H30O, charge 0, SMILES CC(C)C1=CC2=C(CC1)[C@@]1(C)CCC[C@@](C)(C=O)[C@@H]1CC2
- levopimaradienol (MNXM734877; metacycM:CPD-8705), C20H32O, charge 0, SMILES CC(C)C1=CC[C@H]2C(=C1)CCC1[C@](C)(CO)CCC[C@@]12C
- NAD(+) (MNXM8; chebi:57540), C21H26N7O14P2, charge -1, SMILES NC(=O)C1=CC=C[N+]([C@@H]2O[C@H](COP(=O)([O-])OP(=O)([O-])OC[C@H]3O[C@@H](N4C=NC5=C4N=CN=C5N)[C@H](O)[C@@H]3O)[C@@H](O)[C@H]2O)=C1
EC numbers: 1.1.1.71 (alcohol dehydrogenase [NAD(P)(+)])

The same reaction in each source database:
- ModelSEED rxn36251 (alcohol dehydrogenase [NAD(P)+]; ALCOHOL-DEHYDROGENASE-NADP+-RXN.c.metaexp.CPD-8705_CPD-8716_NAD_NADH; alcohol dehydrogenase [NAD(P)]; alcohol:NAD(P)+ oxidoreductase; aldehyde reductase (NADPH/NADH); retinal reductase): NAD + levopimaradienol = NADH + H+ + Palustradienal
